Automatic matches of the figure's words to Homo sapiens gene names (unchecked): PARP1, MIF, STAT1, RUNX2

Caption: Roles of parthanatos in atherosclerosis (AS). In vascular endothelial cell (VEC)/vascular smooth muscle cell (VSMC)/foam cell, diverse stimuli cause DNA extensive damage, poly (adenosine diphosphate (ADP)-ribose) polymerase 1 (PARP1) overactivation and NAD+-depended poly (ADP-ribose) (PAR) formation. This accumulation subsequently facilitates the translocation of PAR, promoting the release of apoptosis-inducing factor (AIF) from the mitochondria into cytoplasm, where AIF combines with macrophage migration inhibitory factor (MIF), and the AIF/MIF complex translocates into the nuclear, resulting in chromatin condensation, extensive DNA fragmentation and parthanatos. Moreover, activated PARP1 upregulates arginase II (Arg II), which competes with endothelial nitric oxide synthase (eNOS), causing decreased nitric oxide (NO) production and VEC dysfunction. In macrophages, under hyperglycemic conditions, PARP1 mediates calcification and inflammation by promoting VSMC phenotype transition from a contractile to a synthetic phenotype,and macrophages differentiation into pro-inflammatory and osteoblast-like types via signal transducer and activator of transcription 1 (STAT1) -Runt-related transcription factor 2 (RUNX2) pathway. ROS: reactive oxygen species; ox-LDL: oxidized low-density lipoprotein; Ang II: angiotensin II; TNF-α: tumor necrosis factor-α; NF-κB: nuclear factor-κB
Paper: Distinct types of regulated cell death in atherosclerosis. Danyi Cao, et al. J Pharm Anal. 2026 Apr;16(4). PMC13099948, F5
Pathway figure: Parthanatos in atherosclerosis (AS)
